Relations of Homo sapiens a-Methyldopamine in Comparative Toxicogenomics Database, through Pathway Commons

a-Methyldopamine is produced from 3,4-Methylenedioxyamphetamine.